A drug

Properties
* Formula: C13H16N2O3
* Exact mass: 248.1161
* Mol weight: 248.28

Efficacy
* Anticonvulsant, Antiepileptic

Interactions
* Drug interaction

Class
* Neuropsychiatric agent
* DG03199  Antiepileptic agent

The drug described above: Acetylpheneturide (JAN)
KEGG drug D01409
Also called: Crampol (TN)

Classification
* Therapeutic category of drugs in Japan > 1  Agents affecting nervous system and sensory organs > 11  Agents affecting central nervous system > 113  Antiepileptics > 1131  Phenacemides
* Drug groups > Neuropsychiatric agent > DG03199  Antiepileptic agent
* Drug classes > Neuropsychiatric agent > DG03199  Antiepileptic agent

Comment
* Phenylacetylurea derivative
* Therapeutic category: 1131
* Product: D01409<JP>

Cross-references
* CAS: 13402-08-9
* PubChem: 7848472
* LigandBox: D01409
* NIKKAJI: J9.565F
